EC 2.7.9.1: pyruvate, phosphate dikinase

Other names: PPDK; pyruvate,orthophosphate dikinase; pyruvate,phosphate dikinase
Class: Transferases (EC 2.-.-.-) > Transferring phosphorus-containing groups (EC 2.7.-.-) > Phosphotransferases with paired acceptors (EC 2.7.9.-)
Reaction catalysed:
- pyruvate + phosphate + ATP = phosphoenolpyruvate + AMP + diphosphate + H(+)
Rhea reactions: pyruvate + phosphate + ATP = phosphoenolpyruvate + AMP + diphosphate + H(+) (RHEA:10756); L-histidyl/L-threonyl-[pyruvate, phosphate dikinase] + phosphate + ATP = N(tele)-phospho-L-histidyl/L-threonyl-[pyruvate, phosphate dikinase] + AMP + diphosphate + H(+) (RHEA:43684); N(tele)-phospho-L-histidyl/L-threonyl-[pyruvate, phosphate dikinase] + pyruvate = L-histidyl/L-threonyl-[pyruvate, phosphate dikinase] + phosphoenolpyruvate (RHEA:43688)
Cofactors recorded on its proteins: Mg(2+) (20)
Pathways recorded on its proteins:
- Photosynthesis; C4 acid pathway (4)

Swiss-Prot proteins (20 in 18 organisms):
- Arabidopsis thaliana (Mouse-ear cress): PPDK (O23404)
- Clostridium symbiosum (Bacteroides symbiosus): ppdK (P22983)
- Entamoeba histolytica (strain ATCC 30459 / HM-1:IMSS / ABRM): PPDK (P37213)
- Flaveria bidentis (Coastal plain yellowtops) (Ethulia bidentis): Q39735
- Flaveria brownii (Brown's yellowtops): PPDK (Q39734)
- Flaveria pringlei: PPDK (Q42736)
- Flaveria trinervia (Clustered yellowtops) (Oedera trinervia): PPDK (P22221)
- Giardia intestinalis (Giardia lamblia): P51776
- Mesembryanthemum crystallinum (Common ice plant) (Cryophytum crystallinum): PPD (Q42910)
- Oryza sativa subsp. japonica (Rice): PPDK1 (Q6AVA8), PPDK2 (Q75KR1)
- Rhizobium meliloti (strain 1021) (Ensifer meliloti) (Sinorhizobium meliloti): ppdK (Q59754)
- Rickettsia bellii (strain RML369-C): ppdK (Q1RH78)
- Rickettsia conorii (strain ATCC VR-613 / Malish 7): ppdK (Q92HI8)
- Rickettsia felis (strain ATCC VR-1525 / URRWXCal2) (Rickettsia azadi): ppdK (Q4ULI7)
- Rickettsia prowazekii (strain Madrid E): ppdK (Q9ZD55)
- Rickettsia typhi (strain ATCC VR-144 / Wilmington): ppdK (Q68WP2)
- Treponema pallidum (strain DSM 117211 / Nichols): ppdK (O83728)
- Zea mays (Maize): PPDK1 (P11155), PPDK2 (Q42368)
